salvage pathways of pyrimidine ribonucleotides

Organism: Escherichia coli K-12 MG1655
Source: EcoCyc 27.1

Steps:
1. cytidine + GTP => H+ + CMP + GDP (EC 2.7.1.48; CYTIDINEKIN-RXN)
   enzyme: cytidine kinase, encoded by udk (b2066); inhibited by 5'-iodo-5'-deoxyuridine (competitive), CTP, 5'-deoxyuridine (competitive), 5'-amino-5'-deoxyuridine (competitive), 5'-azido-5-deoxyuridine (competitive), UTP; Km cytidine 130 µM; evidence: experimental, PMID 211379
2. ATP + CMP <=> ADP + CDP (EC 2.7.4.14, 2.7.4.25; RXN-11832)
   enzyme: CMP kinase, encoded by cmk (b0910); cofactors: Mg2+; Km GTP 640 µM, dATP 87 µM, UMP 930 µM, ADP 25 µM, CDP 52 µM, CMP 35 µM, ATP 38 µM; evidence: experimental, PMID 7836281, 8576266, 11827479, 17542990. Note: Both ADP and CDP are slightly inhibitory at concentrations above 0.3 mM [PMID 8576266].
3. CDP + ATP => CTP + ADP (EC 2.7.4.6; CDPKIN-RXN)
   enzyme: CDP kinase, encoded by adk (b0474); evidence: experimental, PMID 8650159
   enzyme: CDP kinase, encoded by ndk (b2518); evidence: experimental, PMID 214126
4. H+ + H2O + cytidine => uridine + ammonium (EC 3.5.4.5; CYTIDEAM2-RXN)
   enzyme: cytidine deaminase, encoded by cdd (b2143); cofactors: Zn2+; inhibited by pyrimidin-2-one-ribonucleoside (competitive), 5-fluoropyrimidin-2-one-ribonucleoside (competitive), 5-(chloromercuri)cytidine, 5-mercuriocytidine, mersalyl acid; Km cytidine 220 µM; evidence: experimental, PMID 6386818, 6386817, 4202859, 3910086, 2651432, 2692708, 1567863, 8204580, 7703234, 8547277, 9477944, 9718310, 10493793, 10933791, 11560484, 11900535. Note: The enzyme was first detected in E. coli strain 15 [PMID 15421968] and characterized from E. coli B [PMID 4944311, 4944312, 1090298, 6758781, 6386817]. The sequences of the E. coli K-12 and B REL606 enzymes are 100% identical.
5. phosphate + uridine <=> α-D-ribose-1-phosphate + uracil (EC 2.4.2.2, 2.4.2.3; URPHOS-RXN)
   enzyme: uridine phosphorylase, encoded by ppnP (b0391); evidence: experimental, PMID 27941785
   enzyme: uridine phosphorylase, encoded by udp (b3831); cofactors: K+; inhibited by α-D-ribose-1-phosphate (competitive), ATP, an acyclonucleoside analogue (competitive), phosphate (competitive), a benzylacyclouridine (competitive), uracil (competitive), phosphate, uracil, uridine (competitive); Km 5'-deoxyuridine 180 µM, thymidine 270 µM, 2'-deoxyuridine 133 µM, uridine 80 µM, α-D-ribose-1-phosphate 1400 µM, uracil 240 µM, uridine 150 µM, phosphate 7300 µM; kcat 5'-deoxyuridine 11 /s, thymidine 5 /s, 2'-deoxyuridine 14 /s, uridine 98 /s; evidence: experimental, PMID 16751, 7730307, 15003451, 15115774, 20364833, 28917600, 27846376, 11812223. Note: Purified enzyme was also obtained from E. coli strains E-26 [PMID 12997187], B-96 [PMID 769833, 6789872] and B [PMID 6356978, 6357095, 3519310, 2954322, 2205199].  Udp is able to hydrolyze 5-fluorouridine to 5-fluorouracil and ribose [PMID 20364833]. Catalytic activities and kinetic data using a set of modified nucleosides have been obtained [PMID 27846376].
6. H+ + H2O + cytosine => ammonium + uracil (EC 3.5.4.1; CYTDEAM-RXN)
   enzyme: cytosine deaminase, encoded by codA (b0337); cofactors: Fe2+; inhibited by Cu2+ (competitive), phosphonocytosine, o-phenanthroline, Zn2+ (competitive), hydrogen peroxide; Km cytosine 320 µM; kcat cytosine 185 /s; evidence: experimental, PMID 18880798, 8226944, 21545144, 21604715, 22411989. Note: Mn2+, Co2+, and Zn2+ can subsitute for Fe2+, but result in lower kcat values [PMID 8226944].
7. 5-phospho-α-D-ribose 1-diphosphate + uracil => diphosphate + UMP (EC 2.4.2.9; URACIL-PRIBOSYLTRANS-RXN)
   enzyme: uracil phosphoribosyltransferase, encoded by upp (b2498); cofactors: Mg2+; activated by GTP, ppGpp; inhibited by 5-fluorouracil (competitive), a uridine nucleotide; Km 5-phospho-α-D-ribose 1-diphosphate 73 µM, uracil 0.63 µM, uracil 7 µM, 5-phospho-α-D-ribose 1-diphosphate 300 µM; evidence: experimental, PMID 3513846, 8856065. Note: GTP lowered the Km and increased the Vmax for PRPP in a pH-dependent manner, but did not affect the Km for uracil [PMID 3513846]. However, [PMID 8856065] found that GTP lowered the Km for PRPP, but the Vmax was not affected.
   follows step 5
8. uridine + GTP => H+ + UMP + GDP (EC 2.7.1.48; URKI-RXN)
   enzyme: uridine kinase, encoded by udk (b2066); inhibited by UTP, 5'-iodo-5'-deoxyuridine (competitive), 5'-amino-5'-deoxyuridine (competitive), 5'-azido-5-deoxyuridine (competitive), CTP, 5'-deoxyuridine (competitive); Km uridine 350 µM; evidence: experimental, PMID 211379
   follows step 4

Genes (9): udk, cmk, adk, ndk, cdd, ppnP, udp, codA, upp

Identifier: PWY0-163
Synonyms: pyrimidine ribonucleotide/ribonucleoside metabolism
Pathway class: Pyrimidine Nucleotides Salvage
Linked pathways: uracil -> uracil:H+ symporter UraA; cytosine -> CodB cytosine NCS1 transporter; uridine -> nucleoside:H+ symporter NupG -> nucleoside:H+ symporter NupC; cytidine -> nucleoside:H+ symporter NupC -> nucleoside:H+ symporter NupG
Evidence: experimental

Summary:
The essential ribonucleoside triphosphates (UTP and CTP) can be synthesized de novo (see superpathway of pyrimidine ribonucleotides de novo biosynthesis) or by utilizing pyrimidines (uracil and cytosine) or their nucleosides (uridine and cytidine) that might be present in the environment. Any of these four compounds can serve as a total source of pyrimidine for both ribonucleoside triphosphates and subsequently for both deoxyribonucleoside triphosphates as well (see superpathway of pyrimidine deoxyribonucleotides de novo biosynthesis (E. coli)). Exogenously supplied cytosine is rapidly converted to uracil and subsequently converted to UMP which flows through a portion of the de novo pyrimidine biosynthesis pathway to UTP and CTP. 

Although enzymes are present in E. coli that are capable of converting cytidine directly to CTP, in fact exogenously supplied cytidine does not flow through this pathway. Instead, a very active cytidine deaminase converts it rapidly to uridine, which then flows to UTP and then to CTP. The existence of the direct pathway from cytidine to CTP is an accident of the lack of specificity of uridine kinase. Exogenously supplied cytidine will flow directly to CTP if cytidine deaminase is blocked by mutation. A CMP-specific kinase is present in E. coli. Its purpose is not to utilize externally supplied cytosine. Instead, it is to recover CMP generated intracellularly by the hydrolytic turnover of RNA.
